Pathway figure: Antimicrobial molecules classes from the B
Paper: Overview of the Antimicrobial Compounds Produced by Members of the Bacillus subtilis Group. Simon Caulier, et al. Front Microbiol. 2019;10:302. PMC6401651, F2

Caption: Antimicrobial molecules classes from the B. subtilis group. The subdivision between the classes is based on the biosynthetic pathway (i.e., ribosomal peptides, polyketides, hybrids, non-ribosomal peptides, and volatile compounds).
